A lipid-related gene of Macaca mulatta (LIPID MAPS Proteome Database).

This is MCCC2, methylcrotonoyl-CoA carboxylase 2 (beta) (Macaca mulatta).